SLC5A5 (solute carrier family 5 member 5)
Homo sapiens, PhosphoSitePlus regulatory sites

Protein type: Membrane protein, integral; Membrane protein, multi-pass; Transporter; Transporter, SLC family
UniProt: Q92911

Modified sites with a known effect (1):
- S43 phosphorylation: LARGGQRsAEDFFTG | function: activity, induced | PMID 17913707
